Organism: Homo sapiens
Source: TRRUST v2
Content: regulatory links found by sentence-based text mining and checked by hand

Repressed targets (2):
- CCND1 (cyclin D1): PMID 18223678
- MLH1 (mutL homolog 1): PMID 24165159

Transcription factor: BHLHE41 (basic helix-loop-helix family member e41)
